(Gal)3 (GlcNAc)5 (LFuc)1 (Man)3
KEGG glycan G04172

[Properties]
* Mass: 2153
* Composition: (Gal)3 (GlcNAc)5 (LFuc)1 (Man)3

[Cross-references]
* CCSD
* GlyTouCan: G67767BR
* JCGGDB: JCGG-STR010748
